Pathway: lipoprotein biosynthesis (diacylglyceryl transfer)
Organism: Mycobacterium bovis (strain BCG / Pasteur 1173P2)

Class: Protein modification

Member: Phosphatidylglycerol--prolipoprotein diacylglyceryl transferase, gene lgt (BCG_1652), UniProt A1KJ30, EC 2.5.1.145
  L-cysteinyl-[prolipoprotein] + a 1,2-diacyl-sn-glycero-3-phospho-(1'-sn-glycerol) = an S-1,2-diacyl-sn-glyceryl-L-cysteinyl-[prolipoprotein] + sn-glycerol 1-phosphate + H(+) [RHEA:56712]
  Location: Cell membrane; Multi-pass membrane protein
  Function: Catalyzes the transfer of the diacylglyceryl group from phosphatidylglycerol to the sulfhydryl group of the N-terminal cysteine of a prolipoprotein, the first step in the formation of mature lipoproteins.
  Evidence for the pathway: by sequence model
